# References for The Nuclear mRNA Exporter (mRNA-E) Family (TC 3.A.18)

Cheng, H., K. Dufu, C.S. Lee, J.L. Hsu, A. Dias, and R. Reed. (2006). Human mRNA export machinery recruited to the 5' end of mRNA. Cell. 127: 1389-1400.
Dossani, Z.Y., C.S. Weirich, J.P. Erzberger, J.M. Berger, and K. Weis. (2009). Structure of the C-terminus of the mRNA export factor Dbp5 reveals the interaction surface for the ATPase activator Gle1. Proc. Natl. Acad. Sci. USA 106: 16251-16256.
Nojima, T. T. Hirose, H. Kimura, and M. Hagiwara. (2007). The Interaction between Cap-binding Complex and RNA Export Factor Is Required for Intronless mRNA Export. J. Biol. Chem. 282: 15645-15651.
Rodríguez-Navarro, S. and E. Hurt. (2011). Linking gene regulation to mRNA production and export. Curr. Opin. Cell Biol. 23: 302-309.